Pathway figure: Plausible pyrolysis reaction mechanism for synthesis of graphene from alginic acid
Paper: Facile Synthesis and Characterization of Few-Layer Multifunctional Graphene from Sustainable Precursors by Controlled Pyrolysis, Understanding of the Graphitization Pathway, and Its Potential Application in Polymer Nanocomposites. Amrita Roy, et al. ACS Omega. 2021 Jan 26;6(3):1809-1822. PMC7841780, F3
